Organism: Burkholderia vietnamiensis (strain G4 / LMG 22486) (Burkholderia cepacia (strain R1808))

Sub-pathway: CoA from (R)-pantothenate
Step 1 of 5: Type III pantothenate kinase, gene coaX (Bcep1808_3000), UniProt A4JI88, EC 2.7.1.33
  (R)-pantothenate + ATP = (R)-4'-phosphopantothenate + ADP + H(+) [RHEA:16373]
  Cofactors: NH4(+), K(+)
  Location: Cytoplasm
  Evidence for the pathway: by sequence model
Step 4 of 5: Phosphopantetheine adenylyltransferase, gene coaD (Bcep1808_2912), UniProt A4JI00, EC 2.7.7.3
  (R)-4'-phosphopantetheine + ATP + H(+) = 3'-dephospho-CoA + diphosphate [RHEA:19801]
  Cofactors: Mg(2+)
  Location: Cytoplasm
  Function: Reversibly transfers an adenylyl group from ATP to 4'-phosphopantetheine, yielding dephospho-CoA (dPCoA) and pyrophosphate.
  Evidence for the pathway: by sequence model

Pathway: coenzyme A biosynthesis (cofactor biosynthesis) in Burkholderia vietnamiensis (strain G4 / LMG 22486) (Burkholderia cepacia (strain R1808)).
